Ttc19 (MGI:MGI:1920045)
Organism: Mus musculus
Type: Gene Ontology causal activity model

Other statements:
- Ttc19 (located in mitochondrion) [high throughput direct assay: PMID 18614015]